Pathway: oleoresin biosynthesis
Organism: Pinus banksiana (Jack pine) (Pinus divaricata)

Class: Terpene metabolism

Member: (+)-3-carene synthase 1, chloroplastic, gene TPS-(+)3car1, UniProt R9QMW4, EC 4.2.3.107, 4.2.3.113
  (2E)-geranyl diphosphate => (+)-car-3-ene + diphosphate [RHEA:32539] PMID:23679205
  (2E)-geranyl diphosphate => terpinolene + diphosphate [RHEA:25500] PMID:23679205
  Cofactors: Mg(2+), Mn(2+)
  Location: Plastid, chloroplast
  Function: Monoterpene synthase (TPS) involved in the biosynthesis of monoterpene natural products included in conifer oleoresin secretions and volatile emissions; these compounds contribute to biotic and abiotic stress defense against herbivores and pathogens (PubMed:23679205). Catalyzes the conversion of (2E)-geranyl diphosphate (GPP) to (+)-3-carene and, to a lower extent, to terpinolene (PubMed:23679205).
  Evidence for the pathway: experimental (PMID:23679205)
Member: (+)-3-carene synthase 2, chloroplastic, gene TPS-(+)3car2, UniProt R9QMR6, EC 4.2.3.107
  (2E)-geranyl diphosphate => (+)-car-3-ene + diphosphate [RHEA:32539] PMID:23679205
  Cofactors: Mg(2+), Mn(2+)
  Location: Plastid, chloroplast
  Evidence for the pathway: experimental (PMID:23679205)
Member: (+)-alpha pinene synthase 1, chloroplastic, gene TPS-(+)Apin1, UniProt R9QMR1, EC 4.2.3.121
  (2E)-geranyl diphosphate => (1R,5R)-alpha-pinene + diphosphate [RHEA:32575] PMID:23679205
  Cofactors: Mg(2+), Mn(2+)
  Location: Plastid, chloroplast
  Function: Monoterpene synthase (TPS) involved in the biosynthesis of monoterpene natural products included in conifer oleoresin secretions and volatile emissions; these compounds contribute to biotic and abiotic stress defense against herbivores and pathogens (PubMed:23679205). Catalyzes the conversion of (2E)-geranyl diphosphate (GPP) to (+)-alpha-pinene (PubMed:23679205).
  Evidence for the pathway: experimental (PMID:23679205)
Member: (-)-alpha-pinene synthase 1, chloroplastic, gene TPS-(-)A/Bpin1, UniProt R9QMW1, EC 4.2.3.119, 4.2.3.52, 4.2.3.120
  (2E)-geranyl diphosphate => (1S,5S)-alpha-pinene + diphosphate [RHEA:25488] PMID:23679205
  (2E)-geranyl diphosphate => (1S,5S)-beta-pinene + diphosphate [RHEA:25496] PMID:23679205
  (2E)-geranyl diphosphate => (-)-beta-phellandrene + diphosphate [RHEA:25492] PMID:23679205
  Cofactors: Mg(2+), Mn(2+)
  Location: Plastid, chloroplast
  Evidence for the pathway: experimental (PMID:23679205)
Member: (-)-alpha pinene synthase 1, chloroplastic, gene TPS-(-)Apin1, UniProt R9QMY9, EC 4.2.3.119, 4.2.3.120
  (2E)-geranyl diphosphate => (1S,5S)-alpha-pinene + diphosphate [RHEA:25488] PMID:23679205
  (2E)-geranyl diphosphate => (1S,5S)-beta-pinene + diphosphate [RHEA:25496] PMID:23679205
  Cofactors: Mg(2+), Mn(2+)
  Location: Plastid, chloroplast
  Function: Monoterpene synthase (TPS) involved in the biosynthesis of monoterpene natural products included in conifer oleoresin secretions and volatile emissions; these compounds contribute to biotic and abiotic stress defense against herbivores and pathogens (PubMed:23679205). Catalyzes the conversion of (2E)-geranyl diphosphate (GPP) to (-)-alpha-pinene and, to a lower extent, to (-)-beta-pinene (PubMed:23679205).
  Evidence for the pathway: experimental (PMID:23679205)
Member: (-)-beta-phellandrene synthase 1, chloroplastic, gene TPS-(-)Bphell1, UniProt R9QMW7, EC 4.2.3.52
  (2E)-geranyl diphosphate => (-)-beta-phellandrene + diphosphate [RHEA:25492] PMID:23679205
  Cofactors: Mg(2+), Mn(2+)
  Location: Plastid, chloroplast
  Function: Monoterpene synthase (TPS) involved in the biosynthesis of monoterpene natural products included in conifer oleoresin secretions and volatile emissions; these compounds contribute to biotic and abiotic stress defense against herbivores and pathogens (PubMed:23679205). Catalyzes the conversion of (2E)-geranyl diphosphate (GPP) to (-)-beta-phellandrene (PubMed:23679205).
  Evidence for the pathway: experimental (PMID:23679205)
Member: (-)-beta-pinene synthase 1, chloroplastic, gene TPS-(-)Bpin1, UniProt R9QMR0, EC 4.2.3.120, 4.2.3.119
  (2E)-geranyl diphosphate => (1S,5S)-beta-pinene + diphosphate [RHEA:25496] PMID:23679205
  (2E)-geranyl diphosphate => (1S,5S)-alpha-pinene + diphosphate [RHEA:25488] PMID:23679205
  Cofactors: Mg(2+), Mn(2+)
  Location: Plastid, chloroplast
  Function: Monoterpene synthase (TPS) involved in the biosynthesis of monoterpene natural products included in conifer oleoresin secretions and volatile emissions; these compounds contribute to biotic and abiotic stress defense against herbivores and pathogens (PubMed:23679205). Catalyzes the conversion of (2E)-geranyl diphosphate (GPP) to (-)-beta-pinene and, to a lower extent, to (-)-alpha-pinene (PubMed:23679205).
  Evidence for the pathway: experimental (PMID:23679205)
Member: (-)-beta-pinene synthase 2, chloroplastic, gene TPS-(-)Bpin2, UniProt R9QMW5, EC 4.2.3.120, 4.2.3.119
  (2E)-geranyl diphosphate => (1S,5S)-beta-pinene + diphosphate [RHEA:25496] PMID:23679205
  (2E)-geranyl diphosphate => (1S,5S)-alpha-pinene + diphosphate [RHEA:25488] PMID:23679205
  Cofactors: Mg(2+), Mn(2+)
  Location: Plastid, chloroplast
  Function: Monoterpene synthase (TPS) involved in the biosynthesis of monoterpene natural products included in conifer oleoresin secretions and volatile emissions; these compounds contribute to biotic and abiotic stress defense against herbivores and pathogens (PubMed:23679205). Catalyzes the conversion of (2E)-geranyl diphosphate (GPP) to (-)-beta-pinene and, to a lower extent, to (-)-alpha-pinene (PubMed:23679205).
  Evidence for the pathway: experimental (PMID:23679205)
Member: Alpha terpineol synthase, chloroplastic, gene TPS-Aterp, UniProt R9QMR5, EC 4.2.3.111, 4.2.3.112, 4.2.3.16, 3.1.7.11, 4.2.3.113
  (2E)-geranyl diphosphate + H2O => (S)-alpha-terpineol + diphosphate [RHEA:32551] PMID:23679205
  (2E)-geranyl diphosphate + H2O => (R)-alpha-terpineol + diphosphate [RHEA:32555] PMID:23679205
  (2E)-geranyl diphosphate + H2O => (2E)-geraniol + diphosphate [RHEA:32679] PMID:23679205
  (2E)-geranyl diphosphate => terpinolene + diphosphate [RHEA:25500] PMID:23679205
  (2E)-geranyl diphosphate => (4S)-limonene + diphosphate [RHEA:12869] PMID:23679205
  Cofactors: Mg(2+), Mn(2+)
  Location: Plastid, chloroplast
  Evidence for the pathway: experimental (PMID:23679205)
Member: Bifunctional levopimaradiene synthase, chloroplastic, gene TPS-LAS1, UniProt M4HXU6, EC 4.2.3.32, 4.2.3.18, 4.2.3.132, 5.5.1.12
  (2E,6E,10E)-geranylgeranyl diphosphate = (+)-copalyl diphosphate [RHEA:24316] PMID:23370714
  (+)-copalyl diphosphate = abieta-7,13-diene + diphosphate [RHEA:13873] PMID:23370714
  (+)-copalyl diphosphate = abieta-8(14),12-diene + diphosphate [RHEA:25548] PMID:23370714
  (+)-copalyl diphosphate = neoabietadiene + diphosphate [RHEA:33987] PMID:23370714
  Cofactors: Mg(2+)
  Location: Plastid, chloroplast
  Function: Involved in defensive oleoresin formation in conifers in response to insect attack or other injury. Involved in diterpene (C20) olefins biosynthesis. Bifunctional enzyme that catalyzes two sequential cyclizations of geranylgeranyl diphosphate (GGPP) to levopimaradiene. Levopimaradiene is the major products of the enzyme with abietadiene and neoabietadiene. No activity with farnesyl diphosphate (FPP) as substrate.
  Evidence for the pathway: curator inference
Member: Monofunctional isopimaradiene synthase, chloroplastic, gene TPS-mISO1, UniProt M4HXW5, EC 4.2.3.44
  (+)-copalyl diphosphate = isopimara-7,15-diene + diphosphate [RHEA:26128] PMID:23370714
  Cofactors: Mg(2+)
  Location: Plastid, chloroplast
  Evidence for the pathway: curator inference
Member: Monofunctional pimaradiene synthase, gene TPS-mPim1, UniProt M4HY08, EC 4.2.3.147
  (+)-copalyl diphosphate = (-)-pimara-8(14),15-diene + diphosphate [RHEA:42984] PMID:23370714
  Cofactors: Mg(2+)
  Evidence for the pathway: curator inference
Member: Monoterpene synthase like 1, chloroplastic, gene TPS-mono1, UniProt R9QMR2, EC 4.2.3.-
  Cofactors: Mg(2+), Mn(2+)
  Location: Plastid, chloroplast
  Function: Monoterpene synthase (TPS) involved in the biosynthesis of monoterpene natural products included in conifer oleoresin secretions and volatile emissions; these compounds contribute to biotic and abiotic stress defense against herbivores and pathogens.
  Evidence for the pathway: experimental (PMID:23679205)
Member: Monoterpene synthase like 2, chloroplastic, gene TPS-mono2, UniProt R9QMW6, EC 4.2.3.-
  Cofactors: Mg(2+), Mn(2+)
  Location: Plastid, chloroplast
  Function: Monoterpene synthase (TPS) involved in the biosynthesis of monoterpene natural products included in conifer oleoresin secretions and volatile emissions; these compounds contribute to biotic and abiotic stress defense against herbivores and pathogens.
  Evidence for the pathway: experimental (PMID:23679205)
